Pathway figure: Path extracted from MRSD, (b) Path extracted from NEAT, (c) Path extracted from CMPFdynamic
Paper: CMPF: Class-switching minimized pathfinding in metabolic networks. Kevin Lim, et al. BMC Bioinformatics. 2012;13(Suppl 17):S17-S17. PMC3521384, Figure 9

Caption: (a) Path extracted from MRSD, (b) Path extracted from NEAT, (c) Path extracted from CMPFdynamic. The dotted edge represents additional reactions not shown in the same pathway. The width of the edge represents the number of reactions within the same pathway. A pathway trace is a sequence of pathways activated in a linear metabolic path represented by colored boxes.
